2-chloro-11-(4-methyl-1-piperazinyl)-5H-dibenzo(b,e)(1,4)diazepine
Rattus norvegicus, Comparative Toxicogenomics Database, MeSH C045392

2-chloro-11-(4-methyl-1-piperazinyl)-5H-dibenzo(b,e)(1,4)diazepine binds to protein:
- Drd1, Drd2, Htr1a, Htr2a, Htr2c (PMID 9723970)
